Ortholog: transcriptional repressor NrdR
KEGG ortholog K07738
Symbol: nrdR

## Functional classification
* KEGG Orthology (KO) > Brite Hierarchies > Protein families: genetic information processing > Transcription factors
* Transcription factors > Prokaryotic type > Other transcription factors > Others

## Genes in model organisms
* Escherichia coli K-12 MG1655: nrdR
* Bacillus subtilis subsp. subtilis 168: nrdR
* Mycobacterium tuberculosis H37Rv: nrdR
* Pseudomonas aeruginosa PAO1: nrdR
* Synechocystis sp. PCC 6803: slr0780

## Cross-references
* COG: COG1327

## References
* Torrents E et al. NrdR controls differential expression of the Escherichia coli ribonucleotide reductase genes. J Bacteriol 189:5012-21 (2007) PMID:17496099
